3-Hydroxybutyric acid
Organism: Mus musculus

Receptors in cell-cell communication lists:
- Ffar3 (Free fatty acid receptor 3): listed by MEBOCOST; metabolite receptor; PMID 31685604, 21518883
- Hcar2 (Hydroxycarboxylic acid receptor 2): listed by MEBOCOST; metabolite receptor; PMID 31685604, 35649469
- Slc16a1 (Monocarboxylate transporter 1): listed by MEBOCOST; metabolite transporter; PMID 25390740, 35729663, 23506875
- Slc16a3 (Monocarboxylate transporter 4): listed by MEBOCOST; metabolite transporter; PMID 32144120, 23506875
- Slc16a6 (Monocarboxylate transporter 7): listed by MEBOCOST; metabolite transporter; PMID 32144120, 22302940, 38132294
- Slc16a7 (Monocarboxylate transporter 2): listed by MEBOCOST; metabolite transporter; PMID 22131303